serine protease 3
Class: enzyme
Family: S1: Chymotrypsin
Genes: human PRSS3; mouse Prss3; rat LOC679835

Ligands:
BPTI-K15R/R17G (inhibitor, inhibition; pKi 8.2; human; PMID 21806544)